Target: IL17RA+IL17RE
Organism: Homo sapiens
Identifier: complex of Q8NFR9_Q96F46

Regulation collected from pathway and interaction resources:
1. IL17C (Interleukin-17C) acts on IL17RA+IL17RE [CellChatDB, CellPhoneDB, Cellinker, ICELLNET; PMID 25204502, 24011563]

Intercellular roles and location: cell surface, ecm, ligand, plasma membrane, plasma membrane transmembrane, receptor, secreted, transmembrane